Ma2007_HumanMetabol_woEnergy (BioModels MODEL2021729243) (part 9 of 11)

Publication: PMID 17882155

1522. RE3145: tetracosa-6,9,12,15,18,21-all-cis-hexaenoyl-CoA => trans-2-all-cis-6,9,12,15,18,21-tetracosaheptaenoyl-CoA
1523. RE3135: tetracosa-9,12,15,18,21-all-cis-pentaenoyl-CoA => tetracosa-6,9,12,15,18,21-all-cis-hexaenoyl-CoA
1524. RE3141: (3S)-hydroxy-tetracosa-6,9,12,15,18,21-all-cis-hexaenoyl-CoA <=> 3-oxo-all-cis-6,9,12,15,18,21-tetracosahexaenoyl-CoA
1525. RE3139: 3-oxo-all-cis-6,9,12,15,18,21-tetracosahexaenoyl-CoA <=> docosa-4,7,10,13,16,19-all-cis-hexaenoyl-CoA
1526. RE3140: trans-2-all-cis-6,9,12,15,18,21-tetracosaheptaenoyl-CoA <=> (3S)-hydroxy-tetracosa-6,9,12,15,18,21-all-cis-hexaenoyl-CoA
1527. RE3172: 3(S)-hydroxy-docosa-10,13,16,19-all-cis-tetraenoyl-CoA <=> trans,cis,cis,cis,cis-2,10,13,16,19-docosapentaenoyl-CoA
1528. RE3176: 3(S)-hydroxy-tetracosa-12,15,18,21-all-cis-tetraenoyl-CoA <=> trans,cis,cis,cis,cis-2,12,15,18,21-tetracosapentaenoyl-CoA
1529. RE3171: 3-oxo-docosa-10,13,16,19-all-cis-tetraenoyl-CoA <=> 3(S)-hydroxy-docosa-10,13,16,19-all-cis-tetraenoyl-CoA
1530. RE3175: 3-oxo-tetracosa-12,15,18,21-all-cis-tetraenoyl-CoA <=> 3(S)-hydroxy-tetracosa-12,15,18,21-all-cis-tetraenoyl-CoA
1531. RE3169: trans,cis,cis,cis,cis-2,10,13,16,19-docosapentaenoyl-CoA <=> all-cis-10,13,16,19-docosatetraenoyl-CoA
1532. RE3173: trans,cis,cis,cis,cis-2,12,15,18,21-tetracosapentaenoyl-CoA <=> all-cis-12,15,18,21-tetracosatetraenoyl-CoA
1533. RE3161: Malonyl-CoA + Linoleoyl-CoA => 3-oxoeicosa-cis,cis-11,14-dienoyl-CoA
1534. RE3151: Malonyl-CoA + Arachidonyl-CoA => 3-oxo-docosa-7,10,13,16-all-cis-tetraenoyl-CoA
1535. RE3103: Malonyl-CoA + gamma-Linolenoyl-CoA => 3-oxo-dihomo-gama-linolenoyl-CoA
1536. RE3165: Malonyl-CoA + dihomo-gama-linolenoyl-CoA => 3-oxo-docosa-cis,cis,cis-10,13,16-trienoyl-CoA
1537. RE3148: Malonyl-CoA + adrenoyl-CoA => 3-oxo-all-cis-6,9,12,15,18-tetracosapentaenoyl-CoA
1538. RE0324: Arachidonate <=> Arachidonyl-CoA
1539. R03814: Linoleoyl-CoA => gamma-Linolenoyl-CoA
1540. RE2985: Arachidonyl-CoA => 2-trans-cis,cis,cis,cis-4,8,11,14-eicosapentaenoyl-CoA
1541. RE2997: gamma-Linolenoyl-CoA => 2E,6Z,9Z,12Z-octadecatetraenoyl-CoA
1542. RE3628: trans-Dec-2-enoyl-CoA <=> trans-3-decenoyl-CoA
1543. RE2998: cis,cis-myristo-5,8-dienoyl-CoA => trans-2-cis,cis-5,8-tetradecatrienoyl-CoA
1544. RE3105: dihomo-gama-linolenoyl-CoA => Arachidonyl-CoA
1545. RE3626: cis-deca-4-enoyl-CoA => trans,cis-deca-2,4-dienoyl-CoA
1546. RE2999: trans-2-cis,cis-5,8-tetradecatrienoyl-CoA <=> (3E,5Z,8Z)-tetradecatrienoyl-CoA
1547. RE3627: trans,cis-deca-2,4-dienoyl-CoA <=> trans-3-decenoyl-CoA
1548. RE2990: 2E,6Z,9Z,12Z-octadecatetraenoyl-CoA <=> 3(S)-hydroxy-6Z,9Z,12Z-octadecatrienoyl-CoA
1549. RE2991: 3(S)-hydroxy-6Z,9Z,12Z-octadecatrienoyl-CoA <=> 3-oxo-6Z,9Z,12Z-octadecatrienoyl-CoA
1550. RE2989: 3-oxo-6Z,9Z,12Z-octadecatrienoyl-CoA <=> 4Z,7Z,10Z-hexadecatrienoyl-CoA
1551. RE2994: 4Z,7Z,10Z-hexadecatrienoyl-CoA => 2E,4Z,7Z,10Z-hexadecatetraenoyl-CoA
1552. RE2993: 2E,4Z,7Z,10Z-hexadecatetraenoyl-CoA <=> 3Z,7Z,10Z-hexadecatrienoyl-CoA
1553. RE2992: 3Z,7Z,10Z-hexadecatrienoyl-CoA <=> trans,cis,cis-2,7,10-hexadecatrienoyl-CoA
1554. RE3005: (3S)-3-hydroxy-cis-8-tetradecenoyl-CoA <=> 3-oxo-cis-8-tetradecenoyl-CoA
1555. RE2987: 3(S)-hydroxy-dihomo-gama-linolenoyl-CoA <=> 3-oxo-dihomo-gama-linolenoyl-CoA
1556. RE3006: 3-oxo-cis-8-tetradecenoyl-CoA <=> cis-6-dodecenoyl-CoA
1557. RE2988: 3-oxo-dihomo-gama-linolenoyl-CoA <=> gamma-Linolenoyl-CoA
1558. RE3624: cis-6-dodecenoyl-CoA => trans,cis-Lauro-2,6-dienoyl-CoA
1559. RE2995: 2-trans-cis,cis,cis,cis-4,8,11,14-eicosapentaenoyl-CoA <=> trans-3-cis-5,8,11,14-eicosapentaenoyl-CoA
1560. RE2996: 2-trans-cis,cis,cis,cis-4,8,11,14-eicosapentaenoyl-CoA <=> trans-3-cis-8,11,14-eicosatetraenoyl-CoA
1561. RE3158: 3-oxo-all-cis-6,9,12,15,18-tetracosapentaenoyl-CoA <=> adrenoyl-CoA
1562. RE3147: docosa-4,7,10,13,16,19-all-cis-hexaenoyl-CoA <=> adrenoyl-CoA
1563. RE3150: 2-trans-9,12,15,18-all-cis-tetracosapentaenoyl-CoA <=> tetracosa-9,12,15,18-all-cis-tetraenoyl-CoA
1564. RE3153: 3(S)-hydroxy-docosa-7,10,13,16-all-cis-tetraenoyl-CoA <=> 2E,7Z,10Z,13Z,16Z-docosapentaenoyl-CoA
1565. RE3156: 3(S)-hydroxy-tetracosa-6,9,12,15,18-all-cis-pentaenoyl-CoA <=> 3-oxo-all-cis-6,9,12,15,18-tetracosapentaenoyl-CoA
1566. RE3152: 3-oxo-docosa-7,10,13,16-all-cis-tetraenoyl-CoA <=> 3(S)-hydroxy-docosa-7,10,13,16-all-cis-tetraenoyl-CoA
1567. RE3154: 3-oxo-tetracosa-9,12,15,18-all-cis-tetraenoyl-CoA <=> 3(S)-hydroxy-tetracosa-12,15,18,21-all-cis-tetraenoyl-CoA
1568. RE3157: tetracosa-6,9,12,15,18-all-cis-pentaenoyl-CoA => trans-2-all-cis-6,9,12,15,18-tetracosahexaenoyl-CoA
1569. RE3149: tetracosa-9,12,15,18-all-cis-tetraenoyl-CoA => tetracosa-6,9,12,15,18-all-cis-pentaenoyl-CoA
1570. RE3159: trans-2-all-cis-6,9,12,15,18-tetracosahexaenoyl-CoA <=> 3(S)-hydroxy-tetracosa-6,9,12,15,18-all-cis-pentaenoyl-CoA
1571. RE3160: 6,9,12,15,18-all-cis-tetracosapentaenoate <=> tetracosa-6,9,12,15,18-all-cis-pentaenoyl-CoA
1572. RE3163: (3S)-hydroxy-eicosa-cis,cis-11,14-dienoyl-CoA <=> trans,cis,cis-2,11,14-eicosatrienoyl-CoA
1573. RE3162: 3-oxoeicosa-cis,cis-11,14-dienoyl-CoA <=> (3S)-hydroxy-eicosa-cis,cis-11,14-dienoyl-CoA
1574. RE3164: trans,cis,cis-2,11,14-eicosatrienoyl-CoA <=> cis,cis-11,14-eicosadienoyl-CoA
1575. RE3167: 3(S)-hydroxy-10,13,16-all-cis-docosatrienoyl-CoA <=> trans,cis,cis,cis-2,10,13,16-docosatetraenoyl-CoA
1576. RE3166: 3-oxo-docosa-cis,cis,cis-10,13,16-trienoyl-CoA <=> 3(S)-hydroxy-10,13,16-all-cis-docosatrienoyl-CoA
1577. RE3168: trans,cis,cis,cis-2,10,13,16-docosatetraenoyl-CoA <=> cis,cis,cis-10,13,16-docosatrienoyl-CoA
1578. RE3155: 3(S)-hydroxy-tetracosa-12,15,18,21-all-cis-tetraenoyl-CoA <=> 2-trans-9,12,15,18-all-cis-tetracosapentaenoyl-CoA
1579. RE3104: trans-2-cis,cis,cis-8,11,14-eicosatetraenoyl-CoA <=> dihomo-gama-linolenoyl-CoA
1580. RE2986: trans-2-cis,cis,cis-8,11,14-eicosatetraenoyl-CoA <=> 3(S)-hydroxy-dihomo-gama-linolenoyl-CoA
1581. RE3002: trans-2-cis,cis,cis-8,11,14-eicosatetraenoyl-CoA <=> trans-3-cis-8,11,14-eicosatetraenoyl-CoA
1582. RE3000: (3E,5Z,8Z)-tetradecatrienoyl-CoA <=> trans-2-cis,cis-4,8-tetradecatrienoyl-CoA
1583. RE3001: trans-2-cis,cis-4,8-tetradecatrienoyl-CoA <=> trans-3-cis-8-tetradecadienoyl-CoA
1584. RE3004: trans-2-cis-8-tetradecadienoyl-CoA <=> (3S)-3-hydroxy-cis-8-tetradecenoyl-CoA
1585. RE3003: trans-2-cis-8-tetradecadienoyl-CoA <=> trans-3-cis-8-tetradecadienoyl-CoA
1586. R01049: D-Ribose 5-phosphate => 5-Phospho-alpha-D-ribose 1-diphosphate
1587. R01056: D-Ribose 5-phosphate <=> D-Ribulose 5-phosphate
1588. R01051: D-Ribose => D-Ribose 5-phosphate
1589. R01529: D-Ribulose 5-phosphate <=> D-Xylulose 5-phosphate
1590. R01520: beta-D-Glucose <=> D-Glucono-1,5-lactone
1591. R01521: beta-D-Glucose <=> D-Glucono-1,5-lactone
1592. RE0124: D-Gluconic acid <=> 6-Phospho-D-gluconate
1593. R01054: ADPribose => D-Ribose 5-phosphate
1594. R01528: 6-Phospho-D-gluconate => D-Ribulose 5-phosphate + CO2
1595. R02032: 6-Phospho-D-gluconate <=> 6-Phospho-2-dehydro-D-gluconate
1596. R02034: 6-Phospho-D-gluconate <=> 6-Phospho-2-dehydro-D-gluconate
1597. R01829: Sedoheptulose 1,7-bisphosphate <=> Glycerone phosphate + D-Erythrose 4-phosphate
1598. R01845: Sedoheptulose 1,7-bisphosphate => Sedoheptulose 7-phosphate
1599. R01057: D-Ribose 1-phosphate <=> D-Ribose 5-phosphate
1600. R01066: 2-Deoxy-D-ribose 5-phosphate <=> (2R)-2-Hydroxy-3-(phosphonooxy)-propanal
1601. R02750: 2-Deoxy-D-ribose 5-phosphate => Deoxyribose
1602. R02736: beta-D-Glucose 6-phosphate => D-Glucono-1,5-lactone 6-phosphate
1603. R02035: D-Glucono-1,5-lactone 6-phosphate <=> 6-Phospho-D-gluconate
1604. R01830: beta-D-Fructose 6-phosphate + (2R)-2-Hydroxy-3-(phosphonooxy)-propanal <=> D-Erythrose 4-phosphate + D-Xylulose 5-phosphate
1605. R01641: D-Sedoheptulose 7-phosphate + (2R)-2-Hydroxy-3-(phosphonooxy)-propanal <=> D-Ribose 5-phosphate + D-Xylulose 5-phosphate
1606. R01827: D-Sedoheptulose 7-phosphate + (2R)-2-Hydroxy-3-(phosphonooxy)-propanal <=> D-Erythrose 4-phosphate + D-Fructose 6-phosphate
1607. R06590: Aminofructose 6-phosphate + D-Ribose 5-phosphate <=> Iminoerythrose 4-phosphate + D-Sedoheptulose 7-phosphate
1608. RE3029: Acyl-CoA + glucosaminylphosphatidylinositol <=> acylglucosaminylphosphatidylinositol
1609. R02654: UDP-N-acetyl-D-glucosamine + 1-Phosphatidyl-D-myo-inositol => N-Acetyl-D-glucosaminylphosphatidylinositol
1610. R01184: myo-Inositol => D-Glucuronate
1611. R01802: CDPdiacylglycerol => 1-Phosphatidyl-D-myo-inositol
1612. RE3032: Ethanolamine phosphate + alpha-mannose-glucosaminyl-acyl-phosphatidylinositol <=> ethanolaminephosphate-2-mannosealpha1-4glucosaminyl-acyl-phosphatidylinositol
1613. RE3049: Ethanolamine phosphate + EtNP-Man-Man-(EtNP)Man-GlcN-acyl-PI <=> EtNP-Man-(EtNP)Man-(EtNP)Man-GlcN-acyl-PI
1614. RE3048: Phosphatidylethanolamine + mannosealpha1-2mannosealpha1-6(ethanolaminephosphate-2)mannosealpha1-4glucosaminyl-acyl-phosphatidylinositol <=> 1,2-Diacyl-sn-glycerol + EtNP-Man-Man-(EtNP)Man-GlcN-acyl-PI
1615. R00840: 1L-myo-Inositol 1-phosphate <=> D-Glucose 6-phosphate
1616. R01185: 1L-myo-Inositol 1-phosphate => myo-Inositol
1617. RE3273: 1-Phosphatidyl-D-myo-inositol <=> myo-Inositol + Phosphatidate
1618. R03361: 1-Phosphatidyl-D-myo-inositol => 1-Phosphatidyl-1D-myo-inositol 4-phosphate
1619. R03362: 1-Phosphatidyl-D-myo-inositol => 1-Phosphatidyl-1D-myo-inositol 3-phosphate
1620. RE1441: 1-Phosphatidyl-D-myo-inositol <=> 1-phosphatidyl-myo-inositol 5-phosphate
1621. R03393: 1D-myo-Inositol 1,4-bisphosphate => myo-Inositol 4-phosphate
1622. R03331: sn-glycero-3-Phospho-1-inositol <=> Glycerol + 1L-myo-Inositol 1-phosphate
1623. R01194: 1-alpha-D-Galactosyl-myo-inositol => myo-Inositol + D-Galactose
1624. R03428: 1D-myo-Inositol 1,3,4-trisphosphate => 1D-myo-Inositol 1,3,4,5-tetrakisphosphate
1625. R03427: 1D-myo-Inositol 1,3,4-trisphosphate => D-myo-Inositol 3,4-bisphosphate
1626. R03429: 1D-myo-Inositol 1,3,4-trisphosphate => 1D-myo-Inositol 1,3,4,6-tetrakisphosphate
1627. R03394: D-myo-Inositol 1,4,5-trisphosphate => 1D-myo-Inositol 1,4-bisphosphate
1628. R03433: D-myo-Inositol 1,4,5-trisphosphate => 1D-myo-Inositol 1,3,4,5-tetrakisphosphate
1629. R05800: D-myo-Inositol 1,4,5-trisphosphate <=> 1D-myo-Inositol 1,4,5,6-tetrakisphosphate
1630. R03430: 1D-myo-Inositol 1,3,4,5-tetrakisphosphate => 1D-myo-Inositol 1,3,4-trisphosphate
1631. R03434: 1D-myo-Inositol 1,3,4,5-tetrakisphosphate => D-myo-Inositol 1,4,5-trisphosphate
1632. RE3272: 1-Phosphatidyl-1D-myo-inositol 4-phosphate <=> 1-Phosphatidyl-D-myo-inositol
1633. R03469: 1-Phosphatidyl-1D-myo-inositol 4-phosphate => 1-Phosphatidyl-D-myo-inositol 4,5-bisphosphate
1634. R05795: 1-Phosphatidyl-1D-myo-inositol 4-phosphate <=> 1-Phosphatidyl-1D-myo-inositol 3,4-bisphosphate
1635. R03482: N-Acetyl-D-glucosaminylphosphatidylinositol <=> D-Glucosaminylphosphatidylinositol
1636. R01186: myo-Inositol 4-phosphate => myo-Inositol
1637. R01187: 1D-myo-Inositol 3-phosphate => myo-Inositol
1638. R04372: D-myo-Inositol 3,4-bisphosphate => 1D-myo-Inositol 3-phosphate
1639. RE3269: D-myo-Inositol 3,4-bisphosphate <=> 1-Phosphatidyl-1D-myo-inositol 3-phosphate
1640. RE1957: D-myo-Inositol 3,4-bisphosphate <=> Phosphatidylinositol-3,4,5-trisphosphate
1641. R07398: D-Glucosaminylphosphatidylinositol <=> (GlcN)1 (Ino)1 + Phosphatidate
1642. R03479: 1D-myo-Inositol 3,4,5,6-tetrakisphosphate => 1D-myo-Inositol 1,3,4,5,6-pentakisphosphate
1643. RE3270: 1-Phosphatidyl-1D-myo-inositol 3-phosphate <=> 1-Phosphatidyl-D-myo-inositol
1644. RE1278: 1-Phosphatidyl-1D-myo-inositol 3-phosphate <=> D-myo-Inositol 3,4-bisphosphate
1645. RE2974: 1-Phosphatidyl-1D-myo-inositol 3-phosphate <=> 1-phosphatidyl-myo-inositol 3,5-bisphosphate
1646. R03435: 1-Phosphatidyl-D-myo-inositol 4,5-bisphosphate <=> D-myo-Inositol 1,4,5-trisphosphate + 1,2-Diacyl-sn-glycerol
1647. R04404: 1-Phosphatidyl-D-myo-inositol 4,5-bisphosphate => 1-Phosphatidyl-1D-myo-inositol 4-phosphate
1648. R04545: 1-Phosphatidyl-D-myo-inositol 4,5-bisphosphate => Phosphatidylinositol-3,4,5-trisphosphate
1649. RE1447: 1-Phosphatidyl-D-myo-inositol 4,5-bisphosphate <=> 1-phosphatidyl-myo-inositol 5-phosphate
1650. RE3268: Phosphatidylinositol-3,4,5-trisphosphate <=> D-myo-Inositol 3,4-bisphosphate
1651. R04513: Phosphatidylinositol-3,4,5-trisphosphate => 1-Phosphatidyl-D-myo-inositol 4,5-bisphosphate
1652. R05801: 1D-myo-Inositol 1,4,5,6-tetrakisphosphate <=> 1D-myo-Inositol 1,3,4,5,6-pentakisphosphate
1653. RE1448: 1-phosphatidyl-myo-inositol 5-phosphate <=> 1-Phosphatidyl-D-myo-inositol
1654. RE2972: 1-phosphatidyl-myo-inositol 5-phosphate <=> 1-Phosphatidyl-D-myo-inositol 4,5-bisphosphate
1655. RE2973: 1-phosphatidyl-myo-inositol 5-phosphate <=> 1-phosphatidyl-myo-inositol 3,5-bisphosphate
1656. RE3030: N-acetylglucosaminylphosphatidylinositol <=> glucosaminylphosphatidylinositol
1657. RE3028: acylglucosaminylphosphatidylinositol <=> alpha-mannose-glucosaminyl-acyl-phosphatidylinositol
1658. RE3027: ethanolaminephosphate-2-mannosealpha1-4glucosaminyl-acyl-phosphatidylinositol <=> mannosealpha1-6(ethanolaminephosphate-2)mannosealpha1-4(acyl)glucosaminylphosphatidylinositol
1659. RE3026: mannosealpha1-6(ethanolaminephosphate-2)mannosealpha1-4(acyl)glucosaminylphosphatidylinositol <=> mannosealpha1-2mannosealpha1-6(ethanolaminephosphate-2)mannosealpha1-4glucosaminyl-acyl-phosphatidylinositol
1660. R00521: Formyl-CoA => Formate
1661. R03631: Phytanate <=> Phytanoyl-CoA
1662. R05722: Phytanoyl-CoA => 2-Hydroxyphytanoyl-CoA
1663. R05330: 4,8,12-Trimethyltridecanoyl-CoA + Propanoyl-CoA <=> 3-Oxopristanoyl-CoA
1664. RE3084: 4,8,12-Trimethyltridecanoyl-CoA => (4R,8R,12R)-trimethyl-2E-tridecenoyl-CoA
1665. RE3080: 2-Hydroxyphytanoyl-CoA <=> Formyl-CoA + 2(R)-pristanal
1666. RE3079: pristanate <=> (2R)-pristanoyl-CoA
1667. RE3081: trans-2,3-dehydropristanoyl-CoA <=> 3(R)-hydroxy-pristanoyl-CoA
1668. RE3075: (3S,7R,11R)-phytanate <=> 3(S)-phytanoyl-CoA
1669. RE3074: (2S,6R,10R)-pristanate <=> (2S)-pristanoyl-CoA
1670. RE3066: 3(S)-phytanoyl-CoA => Succinate + 3(S)-2-hydroxyphytanoyl-CoA
1671. RE3072: 3(S)-2-hydroxyphytanoyl-CoA <=> Formyl-CoA + 2(S)-pristanal
1672. RE3073: 2(S)-pristanal <=> (2S,6R,10R)-pristanate
1673. RE3086: (2S)-pristanoyl-CoA => trans-2,3-dehydropristanoyl-CoA
1674. RE2759: (2S)-pristanoyl-CoA <=> (2R)-pristanoyl-CoA
1675. RE3076: 2(R)-pristanal <=> pristanate
1676. RE3082: 3(R)-hydroxy-pristanoyl-CoA <=> 3-Oxopristanoyl-CoA
1677. RE3083: (2S,6R,10R)-trimethyl-hendecanoyl-CoA <=> (2R,6R,10R)-trimethyl-hendecanoyl-CoA
1678. RE3089: (2S,6R,10R)-trimethyl-hendecanoyl-CoA => (2S,6R,10R)-trimethyl-2E-hendecenoyl-CoA
1679. RE3087: (4R,8R,12R)-trimethyl-2E-tridecenoyl-CoA <=> 3(R)-hydroxy-(4R,8R,12R)-trimethyl-tridecanoyl-CoA
1680. RE3097: 3-oxo-(4R,8R,12R)-trimethyl-tridecanoyl-CoA <=> (2R,6R,10R)-trimethyl-hendecanoyl-CoA
1681. RE3088: 3(R)-hydroxy-(4R,8R,12R)-trimethyl-tridecanoyl-CoA <=> 3-oxo-(4R,8R,12R)-trimethyl-tridecanoyl-CoA
1682. RE3092: (2S,6R,10R)-trimethyl-2E-hendecenoyl-CoA <=> 3(R)-hydroxy-(2S,6R,10)-trimethyl-hendecanoyl-CoA
1683. RE3090: 3-oxo-(2S,6R,10R)-trimethyl-hendecanoyl-CoA <=> 4(R),8-dimethyl-nonanoyl-CoA
1684. RE3093: 3(R)-hydroxy-(2S,6R,10)-trimethyl-hendecanoyl-CoA <=> 3-oxo-(2S,6R,10R)-trimethyl-hendecanoyl-CoA
1685. R00831: Glycine => 2-Amino-3-oxoadipate
1686. R00830: Succinyl-CoA + Glycine => 5-Aminolevulinate
1687. R00036: 5-Aminolevulinate => Porphobilinogen
1688. R02391: Bilirubin <=> Biliverdin
1689. R02393: Bilirubin <=> Biliverdin
1690. R02480: Cytochrome C => Heme
1691. R00084: Porphobilinogen => Hydroxymethylbilane
1692. R03165: Hydroxymethylbilane <=> Uroporphyrinogen III
1693. RE3639: Hydroxymethylbilane <=> Uroporphyrinogen I
1694. RE3053: Uroporphyrinogen III <=> Uroporphyrin III
1695. R03197: Uroporphyrinogen III => Coproporphyrinogen III
1696. R03222: Protoporphyrinogen IX => Protoporphyrin
1697. R03683: Hemoglobin => Biliverdin + iron
1698. R00310: Protoporphyrin + iron <=> Heme
1699. R03220: Coproporphyrinogen III => Protoporphyrinogen IX
1700. RE3052: Coproporphyrinogen III <=> Coproporphyrin III
1701. RE2901: Bilirubin-glucuronoside => Bilirubin beta-diglucuronide
1702. R02270: 2-Amino-3-oxoadipate => 5-Aminolevulinate
1703. RE3637: Uroporphyrinogen I <=> Uroporphyrin I
1704. R04972: Uroporphyrinogen I => Coproporphyrinogen I
1705. RE3051: Coproporphyrinogen I <=> Coproporphyrin I
1706. R04979: Bilirubin beta-diglucuronide <=> D-Urobilinogen
1707. R04432: Propanoyl-CoA <=> Propenoyl-CoA
1708. R01354: Propanoate => Propinol adenylate
1709. R00705: 3-Oxopropanoate => Acetyl-CoA
1710. R00706: 3-Oxopropanoate => Acetyl-CoA
1711. R00740: 3-Oxopropanoate <=> Malonyl-CoA
1712. R03158: 3-Hydroxypropanoate <=> 3-Hydroxypropionyl-CoA
1713. R00833: (R)-2-Methyl-3-oxopropanoyl-CoA <=> Succinyl-CoA
1714. R02765: (R)-2-Methyl-3-oxopropanoyl-CoA <=> (S)-2-Methyl-3-oxopropanoyl-CoA
1715. R05373: Methylmalonyl-CoA => Propanoyl-CoA
1716. R03045: 3-Hydroxypropionyl-CoA <=> Propenoyl-CoA
1717. R03157: 3-Hydroxypropionyl-CoA => 3-Hydroxypropanoate
1718. R00926: Propinol adenylate <=> Propanoyl-CoA
1719. R02940: 2-Propyn-1-al <=> Propynoate
1720. R03381: (S)-Methylmalonate semialdehyde <=> (R)-2-Methyl-3-oxopropanoyl-CoA
1721. R01590: Arachidonate => Prostaglandin G2
1722. RE3449: Arachidonate <=> 9-peroxy-5Z,7E,11Z,14Z-eicosatetraenoate
1723. RE3458: Arachidonate <=> 11-peroxy-5Z,8Z,12E,14Z-eicosatetraenoate
1724. RE3452: Arachidonate <=> 12-peroxy-5Z,8Z,10E,14Z-eicosatetraenoate
1725. RE3455: Arachidonate => 8-peroxy-5Z,9E,11Z,14Z-eicosatetraenoate
1726. R02265: Prostaglandin H2 <=> Prostaglandin E2
1727. R02266: Prostaglandin H2 <=> (5Z,13E)-(15S)-9alpha,15-Dihydroxy-11-oxoprosta-5,13-dienoate
1728. R02267: Prostaglandin H2 <=> Prostaglandin I2
1729. R02268: Prostaglandin H2 <=> Thromboxane A2
1730. R00073: Prostaglandin H2 => Prostaglandin G2
1731. RE1077: Prostaglandin H2 <=> malonic dialdehyde + 12S-HHT
1732. RE2078: Prostaglandin E2 <=> Prostaglandin A2
1733. RE2069: Prostaglandin E2 <=> Prostaglandin B2
1734. RE2799: Prostaglandin F2alpha <=> Prostaglandin H2
1735. R02581: Prostaglandin F2alpha <=> Prostaglandin E2
1736. R02684: Prostaglandin F2alpha <=> (5Z,13E)-(15S)-9alpha,15-Dihydroxy-11-oxoprosta-5,13-dienoate
1737. RE2079: (5Z,13E)-(15S)-9alpha,15-Dihydroxy-11-oxoprosta-5,13-dienoate <=> Prostaglandin J2
1738. RE3524: (5Z,13E)-(15S)-9alpha,15-Dihydroxy-11-oxoprosta-5,13-dienoate <=> delta12-Prostaglandin J2
1739. RE3422: (5Z,13E)-(15S)-9alpha,15-Dihydroxy-11-oxoprosta-5,13-dienoate <=> 15-deoxy-PGD2
1740. RE3535: (5Z,13E)-(15S)-9alpha,15-Dihydroxy-11-oxoprosta-5,13-dienoate <=> 9-deoxy-delta12-PGD2
1741. RE2958: Prostaglandin I2 <=> 6-oxo-prostaglandin F1alpha
1742. RE1078: Thromboxane A2 <=> Thromboxane B2
1743. RE3556: Prostaglandin A1 <=> Prostaglandin C1
1744. RE3557: Prostaglandin A1 <=> S-(PGA1)-glutathione
1745. RE3565: Prostaglandin C1 <=> Prostaglandin B1
1746. RE3553: Alprostadil <=> Prostaglandin E2
1747. RE3568: Alprostadil <=> Prostaglandin A1
1748. RE3566: Prostaglandin A2 <=> Prostaglandin C2
1749. RE3554: Prostaglandin A2 <=> S-(PGA2)-glutathione
1750. RE3567: Prostaglandin C2 <=> Prostaglandin B2
1751. RE3421: Prostaglandin J2 <=> delta12-Prostaglandin J2
1752. RE2080: Prostaglandin J2 <=> 15-deoxy-prostaglandin J2
1753. RE3533: Prostaglandin J2 <=> S-(PGJ2)-glutathione
1754. R02799: 11-epi-Prostaglandin F2alpha <=> (5Z,13E)-(15S)-9alpha,15-Dihydroxy-11-oxoprosta-5,13-dienoate
1755. RE3477: Thromboxane B2 <=> 11-dehydrothromboxane B2
1756. RE3558: S-(PGA1)-glutathione <=> S-(9-hydroxy-PGA1)-glutathione
1757. RE2055: Anandamide => Ethanolamine + 8-hydroxyeicosatetraenoate
1758. RE1978: Anandamide <=> Arachidonate + Ethanolamine
1759. RE2024: Anandamide => Prostaglandin E2 ethanolamide
1760. RE2053: Anandamide => 12(S)-hydroxyarachidonylethanolamide
1761. RE2054: Anandamide => 15(S)-hydroxyarachidonylethanolamide
1762. RE2050: 2-Arachidonoylglycerol => 12-hydroperoxyeicosatetraenoate glyceryl ester
1763. RE2056: 2-Arachidonoylglycerol => 11-hydroxyeicosatetraenoate glyceryl ester
1764. RE2960: 6-oxo-prostaglandin F1alpha <=> 6-Keto-prostaglandin E1
1765. RE2943: 12S-HHT <=> 12-oxo-(5Z,8Z,10E)-heptadecatrienoic acid
1766. RE3480: 11-dehydrothromboxane B2 <=> 11-dehydro-15-keto-TXB2
1767. RE2051: 1-lyso-2-arachidonoyl-phosphatidate <=> 2-Arachidonoylglycerol
1768. RE3423: delta12-Prostaglandin J2 <=> 15-deoxy-prostaglandin J2
1769. RE3534: delta12-Prostaglandin J2 <=> S-(9-deoxy-delta9,12-PGD2)-glutathione
1770. RE2066: Prostaglandin E2 ethanolamide <=> 15-oxo-Prostaglandin E2 ethanolamide
1771. RE3481: 2,3-dinor-thromboxane B2 => Thromboxane B2
1772. RE2057: Prostaglandin PGE2 glyceryl ester <=> 15-oxo-Prostaglandin E2 glyceryl ester
1773. RE2070: Prostaglandin PGE2 glyceryl ester <=> Prostaglandin PGB2 glyceryl ester
1774. RE3459: 9,11-cycloperoxy-15-hydroperoxy-5Z,13E-eicosadienoate <=> 9,11,15-trihydroxyprosta-5Z,13E-dien-1-oate
1775. RE3450: 9,11-cycloperoxy-5-hydroperoxy-6E,14Z-eicosadienoate <=> 5,9,11-trihydroxyprosta-6E,14Z-dien-1-oate
1776. RE3451: 9-peroxy-5Z,7E,11Z,14Z-eicosatetraenoate => 9,11-cycloperoxy-5-hydroperoxy-6E,14Z-eicosadienoate
1777. RE3460: 11-peroxy-5Z,8Z,12E,14Z-eicosatetraenoate => 9,11-cycloperoxy-15-hydroperoxy-5Z,13E-eicosadienoate
1778. RE2052: N-arachidonoylphosphatidylethanolamine <=> Phosphatidate + Anandamide
1779. RE2067: Prostaglandin PGE2 1-glyceryl ester <=> Glycerol + Prostaglandin E2
1780. RE2068: Prostaglandin PGE2 3-glyceryl ester <=> Glycerol + Prostaglandin E2
1781. RE3454: 12-peroxy-5Z,8Z,10E,14Z-eicosatetraenoate => 11,15-cyclo-12,14-cycloperoxy-8-hydroperoxy-5Z,9E-eicosadienoic
1782. RE3453: 11,15-cyclo-12,14-cycloperoxy-8-hydroperoxy-5Z,9E-eicosadienoic <=> 11,15-cyclo-8,12,14-trihydroxy-(5Z,9E)-eicosadienoic acid
1783. RE3457: 8-peroxy-5Z,9E,11Z,14Z-eicosatetraenoate => 5,9-cyclo-6,8-cycloperoxy-12-hydroperoxy-(10E,14Z)-eicosadienoic acid
1784. RE3456: 5,9-cyclo-6,8-cycloperoxy-12-hydroperoxy-(10E,14Z)-eicosadienoic acid <=> 5,9-cyclo-6,8,12-trihydroxy-(10E,14Z)-eicosadienoic acid
1785. RE3555: S-(PGA2)-glutathione <=> S-(9-hydroxy-PGA2)-glutathione
1786. RE3532: 9-deoxy-delta12-PGD2 <=> S-(9-deoxy-delta12-PGD2)-glutathione
1787. RE3537: S-(9-deoxy-delta12-PGD2)-glutathione <=> S-(11-hydroxy-9-deoxy-delta12-PGD2)-glutathione
1788. RE3536: S-(9-deoxy-delta9,12-PGD2)-glutathione <=> S-(11-OH-9-deoxy-delta9,12-PGD2)-glutathione
1789. RE3479: 11-dehydro-15-keto-TXB2 <=> 11-dehydro-13,14-dihydro-15-oxo-TXB2
1790. RE3478: 11-dehydro-2,3-dinor-TXB2 => 11-dehydrothromboxane B2
1791. RE3483: Alprostadil <=> 15-oxo-PGE1
1792. RE3569: (8Z,11Z,14Z)-eicosatrienoic acid => 15-hydroperoxyeicosa-8Z,11Z,13E-trienoate
1793. RE3571: (8Z,11Z,14Z)-eicosatrienoic acid => prostaglandin G1
1794. RE3570: 15-hydroperoxyeicosa-8Z,11Z,13E-trienoate <=> 15-hydroxy-(8Z,11Z,13E)-eicosatrienoate
1795. RE3588: prostaglandin G1 <=> prostaglandin H1
1796. RE3587: prostaglandin H1 <=> Alprostadil
1797. RE3484: 15-oxo-PGE1 <=> 13,14-dihydro-15-oxo-PGE1
1798. RE3482: 13,14-dihydro-15-oxo-PGE1 <=> 13,14-dihydro-PGE1
1799. R05925: UDP-D-xylose + Protein serine => O-beta-D-Xylosylprotein
1800. R05926: O-beta-D-Xylosylprotein => (Gal)1 (Xyl)1 (Ser)1
1801. R04607: 3-beta-D-Galactosyl-4-beta-D-galactosyl-O-beta-D-xylosylprotein => 3-beta-D-Glucuronosyl-3-beta-D-galactosyl-4-beta-D-galactosyl-O-
1802. R07397: 3-beta-D-Glucuronosyl-3-beta-D-galactosyl-4-beta-D-galactosyl-O- => (Gal)2 (GlcA)1 (GlcNAc)1 (Xyl)1 (Ser)1
1803. R05929: 3-beta-D-Glucuronosyl-3-beta-D-galactosyl-4-beta-D-galactosyl-O- => (Gal)2 (GalNAc)1 (GlcA)1 (Xyl)1 (Ser)1
1804. R05935: (Gal)2 (GlcA)1 (GlcNAc)1 (Xyl)1 (Ser)1 => (Gal)2 (GlcA)2 (GlcNAc)1 (Xyl)1 (Ser)1
1805. RN0004: IdoAbeta-1-3GalNAcbeta-1-4GlcAbeta-1-3Galbeta-1-3Galbeta-1-4Xylbeta-1-Ser-peptide => GalNAcbeta-1-4IdoAbeta-1-3GalNAcbeta-1-4GlcAbeta-1-3Galbeta-1-3Galbeta-1-4Xylbeta-1-Ser-peptide
1806. RN0005: GalNAcbeta-1-4IdoAbeta-1-3GalNAcbeta-1-4GlcAbeta-1-3Galbeta-1-3Galbeta-1-4Xylbeta-1-Ser-peptide => GlcAbeta-1-3GalNAcbeta-1-4IdoAbeta-1-3GalNAcbeta-1-4GlcAbeta-1-3Galbeta-1-3Galbeta-1-4Xylbeta-1-Ser-peptide
1807. RN0006: GlcAbeta-1-3GalNAcbeta-1-4IdoAbeta-1-3GalNAcbeta-1-4GlcAbeta-1-3Galbeta-1-3Galbeta-1-4Xylbeta-1-Ser-peptide => IdoAbeta-1-3GalNAcbeta-1-4IdoAbeta-1-3GalNAcbeta-1-4GlcAbeta-1-3Galbeta-1-3Galbeta-1-4Xylbeta-1-Ser-peptide
1808. RN0007: IdoAbeta-1-3GalNAcbeta-1-4IdoAbeta-1-3GalNAcbeta-1-4GlcAbeta-1-3Galbeta-1-3Galbeta-1-4Xylbeta-1-Ser-peptide => Dermatan sulfate
1809. R05927: (Gal)1 (Xyl)1 (Ser)1 => 3-beta-D-Galactosyl-4-beta-D-galactosyl-O-beta-D-xylosylprotein
1810. R05931: (Gal)2 (GalNAc)1 (GlcA)1 (Xyl)1 (Ser)1 => (Gal)2 (GalNAc)1 (GlcA)2 (Xyl)1 (Ser)1
1811. RN0008: (Gal)2 (GalNAc)1 (GlcA)2 (Xyl)1 (Ser)1 => Chondroitin 4-sulfate
1812. RN0003: (Gal)2 (GalNAc)1 (GlcA)2 (Xyl)1 (Ser)1 => IdoAbeta-1-3GalNAcbeta-1-4GlcAbeta-1-3Galbeta-1-3Galbeta-1-4Xylbeta-1-Ser-peptide
1813. RN0009: (Gal)2 (GalNAc)1 (GlcA)2 (Xyl)1 (Ser)1 => Chondroitin sulfate C
1814. RN0010: (Gal)2 (GalNAc)1 (GlcA)2 (Xyl)1 (Ser)1 => Chondroitin sulfate D
1815. RN0011: (Gal)2 (GalNAc)1 (GlcA)2 (Xyl)1 (Ser)1 => Chondroitin sulfate E
1816. R05932: (Gal)2 (GalNAc)1 (GlcA)2 (Xyl)1 (Ser)1 => (Gal)2 (GalNAc)2 (GlcA)2 (Xyl)1 (Ser)1
1817. R05936: (Gal)2 (GlcA)2 (GlcNAc)1 (Xyl)1 (Ser)1 => (Gal)2 (GlcA)2 (GlcNAc)2 (Xyl)1 (Ser)1
1818. R00086: ATP => ADP
1819. R00435: ATP <=> RNA
1820. R00089: ATP => 3',5'-Cyclic AMP
1821. R00124: ADP <=> ATP
1822. R00122: ADP => AMP
1823. R00127: AMP => ADP
1824. R00181: AMP => IMP
1825. R00190: AMP => Adenine
1826. R00183: AMP => Adenosine
1827. RE3318: GDP + Reduced glutaredoxin <=> dGDP
1828. R00330: GDP <=> GTP
1829. R00328: GDP => GMP
1830. R00335: GTP => GDP
1831. R00430: GTP => GDP
1832. R00441: GTP <=> RNA
1833. R00426: GTP => GMP
1834. R00434: GTP => 3',5'-Cyclic GMP
1835. R00437: RNA <=> ADP
1836. R00439: RNA <=> GDP
1837. R00719: ITP => IDP
1838. R00720: ITP => IMP
1839. R00722: IDP <=> ITP
1840. R00961: IDP => IMP
1841. R01135: IMP + L-Aspartate => N6-(1,2-Dicarboxyethyl)-AMP
1842. R01134: IMP => GMP
1843. R01132: IMP => Hypoxanthine
1844. R01126: IMP => Inosine
1845. R01130: IMP <=> Xanthosine 5'-phosphate
1846. R01127: IMP <=> 1-(5'-Phosphoribosyl)-5-formamido-4-imidazolecarboxamide
1847. R00375: dATP <=> DNA
1848. R01138: dATP => dADP
1849. R00332: GMP => GDP
1850. R01229: GMP => Guanine
1851. R01227: GMP => Guanosine
1852. R00333: Nucleoside triphosphate => GDP
1853. R02017: dADP <=> ADP
1854. R01137: dADP <=> dATP
1855. R00185: Adenosine => AMP
1856. R01561: Adenosine <=> Adenine
1857. R01560: Adenosine => Inosine
1858. R04325: 10-Formyltetrahydrofolate + 5'-Phosphoribosylglycinamide => Tetrahydrofolate + 5'-Phosphoribosyl-N-formylglycinamide
1859. R04560: 10-Formyltetrahydrofolate + 1-(5'-Phosphoribosyl)-5-amino-4-imidazolecarboxamide => Tetrahydrofolate + 1-(5'-Phosphoribosyl)-5-formamido-4-imidazolecarboxamide
1860. R01676: Guanine => Xanthine
1861. R01768: Hypoxanthine <=> Xanthine
1862. R01769: Hypoxanthine => Xanthine
1863. R00376: dGTP <=> DNA
1864. R01858: dGTP => dGDP
1865. R01855: dGTP => dGMP
1866. R01770: Inosine => Hypoxanthine
1867. R01863: Inosine <=> Hypoxanthine
1868. R01969: Deoxyguanosine <=> Guanine
1869. R01967: Deoxyguanosine => dGMP
1870. R01547: dAMP => dADP
1871. R02088: dAMP => Deoxyadenosine
1872. R01857: dGDP <=> dGTP
1873. R02019: dGDP <=> Thioredoxin
1874. R01968: dGMP => Deoxyguanosine
1875. R02090: dGMP => dGDP
1876. RE2604: Urate <=> Allantoate
1877. R02106: Urate => 5-Hydroxyisourate
1878. RE2888: Urate <=> alloxan
1879. RE2591: Urate <=> urate radical
1880. R02103: Xanthine <=> Urate
1881. R02107: Xanthine => Urate
1882. R02147: Guanosine => Guanine
1883. R02422: Allantoate => (-)-Ureidoglycolate + Urea
1884. R02557: Deoxyadenosine <=> Adenine
1885. R02556: Deoxyadenosine => Deoxyinosine
1886. R00191: 3',5'-Cyclic AMP => AMP
1887. R01231: Xanthosine 5'-phosphate + L-Glutamine => GMP
1888. R01230: Xanthosine 5'-phosphate => GMP
1889. R02142: Xanthosine 5'-phosphate => Xanthine
1890. R02719: Xanthosine 5'-phosphate => Xanthosine
1891. R02720: XTP => Xanthosine 5'-phosphate
1892. R01234: 3',5'-Cyclic GMP => GMP
1893. R00184: P1,P4-Bis(5'-adenosyl) tetraphosphate => ATP
1894. R01232: P1,P4-Bis(5'-guanosyl) tetraphosphate => GTP
1895. R03530: dIDP <=> dITP
1896. R03531: dITP => 2'-Deoxyinosine 5'-phosphate
1897. RE2813: Allantoin <=> Allantoate
1898. R02297: Xanthosine <=> Xanthine
1899. R01072: 5-Phosphoribosylamine => L-Glutamine + 5-Phospho-alpha-D-ribose 1-diphosphate
1900. R04144: 5-Phosphoribosylamine => 5'-Phosphoribosylglycinamide
1901. R01083: N6-(1,2-Dicarboxyethyl)-AMP <=> Fumarate
1902. R04463: 5'-Phosphoribosyl-N-formylglycinamide => 2-(Formamido)-N1-(5'-phosphoribosyl)acetamidine
1903. R02805: P1,P4-Bis(5'-xanthosyl) tetraphosphate => XTP